Ortholog: CFA/I fimbrial subunit C
KEGG ortholog K22852
Symbol: cfaC

## Modules
* ETEC pathogenicity signature, colonization factors (M00853)
